# ANRIL (CDKN2B and CDKN2A antisense cis and trans regulatory RNA 1)

Organism: Homo sapiens
Source: OmniPath curated lncRNA targets

Targets, direction not stated (5):
- CBX7 (chromobox 7): lncrnadb; PMID 20541999
- CDKN2B (cyclin dependent kinase inhibitor 2B): ncRDeathDB; PMID 20729297, 25504755
- E2F1 (E2F transcription factor 1): ncRDeathDB; PMID 23416462
- KLF2 (KLF transcription factor 2): ncRDeathDB; PMID 25504755
- RASA1 (RAS p21 protein activator 1): ncRDeathDB; PMID 25501747
